Organism: Protochlamydia amoebophila (strain UWE25)

Sub-pathway: succinate from succinyl-CoA (ligase route)
Step 1 of 1: Succinate--CoA ligase [ADP-forming] subunit beta, gene sucC (pc1298), UniProt Q6MBM7, EC 6.2.1.5
  succinyl-CoA + ADP + phosphate => succinate + ATP + CoA [RHEA:17661]
  succinyl-CoA + GDP + phosphate => GTP + succinate + CoA [RHEA:22120]
  Cofactors: Mg(2+)
  Evidence for the pathway: by sequence model

Pathway: tricarboxylic acid cycle (carbohydrate metabolism) in Protochlamydia amoebophila (strain UWE25).
